Regulated entity: NEU1
Type: protein
Organism: Homo sapiens
Identifier: Q99519
Protein name: Sialidase-1

Curated causal relations that act on it:
- TFEB (Transcription factor EB) increases the expression of NEU1 by transcriptional regulation (indirect).
  Evidence (PMID 19556463; Figure 1): Under aberrant lysosomal storage conditions, TFEB translocated from the cytoplasm to the nucleus, resulting in the activation of its target genes. Expression analysis of lysosomal genes after TFEB overexpression and silencing. Blue bars show the fold change of the mRNA levels of lysosomal genes in TFEB- versus pcDNA3-transfected cells.